MNXR146161: Phosphatidylserine syntase (n-C18:0)

Reaction: CMP (MNXM1103302) + 2 H(+) (MNXM1) + Phosphatidylserine (dioctadecanoyl, n-C18:0) (MNXM740000) = CDP-1,2-dioctadecanoylglycerol (MNXM736453) + L-serine (MNXM737787)
Mass and charge balanced.
Compounds:
- CMP (MNXM1103302; chebi:60377), C9H12N3O8P, charge -2, SMILES NC1=NC(=O)N([C@@H]2O[C@H](COP(=O)([O-])[O-])[C@@H](O)[C@H]2O)C=C1
- H(+) (MNXM1; mnx:PROTON), H, charge 1, SMILES [H+]
- Phosphatidylserine (dioctadecanoyl, n-C18:0) (MNXM740000; biggM:ps180), C42H80NO10P, charge -2, SMILES CCCCCCCCCCCCCCCCCC(=O)OCC(COP(=O)([O-])OCCNC(=O)[O-])OC(=O)CCCCCCCCCCCCCCCCC
- CDP-1,2-dioctadecanoylglycerol (MNXM736453; biggM:cdpdodecg), C48H87N3O15P2, charge -2, SMILES CCCCCCCCCCCCCCCCCC(=O)OCC(COP(=O)([O-])OP(=O)([O-])OCC1OC(N2C=CC(N)=NC2=O)C(O)C1O)OC(=O)CCCCCCCCCCCCCCCCC
- L-serine (MNXM737787; chebi:33384), C3H7NO3, charge 0, SMILES [NH3+][C@@H](CO)C(=O)[O-]
EC numbers: 2.7.8.8 (CDP-diacylglycerol--serine O-phosphatidyltransferase)

The same reaction in each source database:
- BiGG PSSA180 (Phosphatidylserine syntase (n-C18:0)): CMP C9H12N3O8P + H+ + Phosphatidylserine (dioctadecanoyl, n-C18:0) = CDP-1,2-dioctadecanoylglycerol + L-Serine
- VMH PSSA180: CDP-1,2-dioctadecanoylglycerol + L-serine => h + CMP + phosphatidylserine (dioctadecanoyl, n-C18:0)
